# N-acetylgalactosaminide alpha-2,6-sialyltransferase (sialyltransferase 7E)
KEGG ortholog K03375
Symbol: ST6GALNAC5
EC: 2.4.3.-

[Reactions catalysed]
  CMP-N-acetylneuraminate + GM1b <=> CMP + GD1a (R05959)

[Pathways]
  Glycosphingolipid biosynthesis - ganglio series (map00604)
  Metabolic pathways (map01100)

[Functional classification]
  KEGG Orthology (KO) > Brite Hierarchies > Protein families: metabolism > Glycosyltransferases
  Glycosyltransferases > Terminal extension > Sialyltransferase
  Glycosyltransferase reactions [br08203.html] > Sialyltransferase reactions

[Genes in model organisms]
  Homo sapiens (human): ST6GALNAC5
  Mus musculus (house mouse): St6galnac5
  Rattus norvegicus (rat): St6galnac5
  Danio rerio (zebrafish): st6galnac5b, st6galnac5a

[Cross-references]
  CAZy: GT29

[References]
  Ikehara Y et al. A novel glycosyltransferase with a polyglutamine repeat; a new candidate for GD1alpha synthase (ST6GalNAc V)(1). FEBS Lett 463:92-6 (1999) doi:10.1016/s0014-5793(99)01605-1
